GABPA (Homo sapiens): relations recorded in Comparative Toxicogenomics Database
This database curates links between chemicals and genes. Its gene-to-gene pairs are inferred by rule, often only because both genes are linked to the same chemical, so the cited papers may not show a direct effect.

GABPA controls expression of ITGB2 [PMID 16581781].
GABPA has its expression controlled by NOG [PMID 27188386].
GABPA is affected by 2-tert-butylhydroquinone [PMID 16308312]; FR900359 [PMID 37730182]; Lactic Acid [PMID 30851411]; Resveratrol [PMID 23557933]; SB 203580 [PMID 16308312]; Zinc deficiency [PMID 18593933]; acrolein [PMID 32699268]; alpha-pinene [PMID 32699268]; anthra[1,9-cd]pyrazol-6(2H)-one [PMID 16308312]; aristolochic acid A [PMID 33212167]; butanal [PMID 26079696]; caffeine [PMID 35688186]; clorgyline [PMID 19691856]; copper(II) oxide [PMID 22077320]; copper(II) sulfate [PMID 19549813]; deoxynivalenol [PMID 33890134]; dicrotophos [PMID 28302478]; dorsomorphin [PMID 27188386]; fulvestrant [PMID 12154049]; gallic acid [PMID 16308312]; ivermectin [PMID 32959892]; ozone [PMID 32699268]; paracetamol [PMID 22230336]; phenylmercury acetate [PMID 26272509, 27188386]; raloxifene hydrochloride [PMID 12154049].
GABPA is affected by trichostatin A [PMID 15901671, 26272509, 27188386, 28542535]; valproic acid [PMID 15901671, 23179753, 24935251, 25979313, 27188386, 29154799]; volatile organic compound [PMID 32699268].
GABPA is in a complex with EP300.